superpathway of 1D-myo-inositol hexakisphosphate biosynthesis (plants)

Source: MetaCyc pathway diagram

Identifier: PWY-6555

Processes:
1. Ins(1,4,5)P3 + ATP => ADP + H+ + D-myo-inositol (1,3,4,5)-tetrakisphosphate
   catalysed by: IP3K (needs or is activated by Ca2+); YDR173C; inositol 1,3,4,6-tetrakisphosphate 5-kinase [nuclear lumen]; inositol-trisphosphate 3-kinase C (needs or is activated by Ca2+)
2. ADP + H+ + D-myo-inositol (1,3,4,5)-tetrakisphosphate => D-myo-inositol (1,3,4)-trisphosphate + ATP
   catalysed by: Ins(1,3,4)P3 5-kinase; myo-inositol-1,3,4-trisphosphate 5/6-kinase; inositol-polyphosphate kinase/phosphatase; ZmIpk
3. D-myo-inositol (1,3,4)-trisphosphate + ATP => ADP + D-myo-inositol (1,3,4,6)-tetrakisphosphate + H+
   catalysed by: inositol-polyphosphate kinase/phosphatase; myo-inositol-1,3,4-trisphosphate 5/6-kinase
4. ATP + D-myo-inositol (1,3,4,6)-tetrakisphosphate => ADP + H+ + D-myo-inositol 1,3,4,5,6-pentakisphosphate
   catalysed by: inositol polyphosphate multiple-kinase 2β; inositol-1,3,4,6-tetrakis phosphate 5-kinase; inositol 1,3,4,6-tetrakisphosphate 5-kinase [nuclear lumen]; inositol polyphosphate multiple-kinase 2α
5. ATP + D-myo-inositol (1,3,4,5)-tetrakisphosphate => D-myo-inositol 1,3,4,5,6-pentakisphosphate + H+ + ADP
   catalysed by: YDR173C; inositol polyphosphate multiple-kinase 2α; inositol polyphosphate multiple-kinase 2β
6. Ins(1,4,5)P3 + ATP => ADP + D-myo-inositol (1,4,5,6)-tetrakisphosphate + H+
   catalysed by: inositol polyphosphate multiple-kinase 2β; YDR173C; inositol polyphosphate multiple-kinase 2α
7. ATP + D-myo-inositol (1,4,5,6)-tetrakisphosphate => D-myo-inositol 1,3,4,5,6-pentakisphosphate + ADP + H+
   catalysed by: YDR173C; inositol polyphosphate multiple-kinase 2β; inositol 1,3,4,6-tetrakisphosphate 5-kinase [nuclear lumen]; inositol polyphosphate multiple-kinase 2α
8. ATP + D-myo-inositol 1,3,4,5,6-pentakisphosphate => H+ + Ins(1,2,3,4,5,6)P6 + ADP
   catalysed by: Ins(1,4,5,6)P4 2-kinase / Ins(1,3,4,5,6)P5 2-kinase (inhibited by Ca2+, potassium chloride); YDR315C; polyphosphate 2-kinase; inositol-1,3,4,5,6-pentakisphosphate 2-kinase
